Alkane degradation: steps and enzymes across species

Class: Hydrocarbon metabolism. Curated in 6 organisms.

Members:
- Rubredoxin-NAD(+) reductase (EC 1.18.1.1), 5 proteins: 2 reduced [rubredoxin] + NAD(+) + H(+) = 2 oxidized [rubredoxin] + NADH
- Rubredoxin-1, 4 proteins
- Rubredoxin-2, 4 proteins
- Alkane 1-monooxygenase (EC 1.14.15.3), 3 proteins: octane + 2 reduced [rubredoxin] + O2 + 2 H(+) = 2 oxidized [rubredoxin] + octan-1-ol + H2O
- HTH-type transcriptional regulator AlkS, 3 proteins
- Putative methyl-accepting chemotaxis AlkN, 2 proteins
- Alkane 1-monooxygenase 1 (EC 1.14.15.3), 2 proteins: octane + 2 reduced [rubredoxin] + O2 + 2 H(+) = 2 oxidized [rubredoxin] + octan-1-ol + H2O
- Alkane 1-monooxygenase 2 (EC 1.14.15.3), 2 proteins: octane + 2 reduced [rubredoxin] + O2 + 2 H(+) = 2 oxidized [rubredoxin] + octan-1-ol + H2O
- Probable FAD-binding monooxygenase AlmA (EC 1.14.13.-), 2 proteins
- Aldehyde dehydrogenase (EC 1.2.1.3), 1 protein: an aldehyde + NAD(+) + H2O = a carboxylate + NADH + 2 H(+)
- HTH-type transcriptional regulator AlkR, 1 protein
- Rubredoxin, 1 protein
